OR GPCRs (Olfactory receptors GPCRs)
Signalling relations curated in SPIKE. Organism: Homo sapiens.
These receptors are members of the class A rhodopsin-like family of G protein-coupled receptors (GPCRs). The olfactory receptors form a multigene family consisting of over 900 genes in humans -but more than halve of these genes are pseudogenes.

- Family with members: